Caption: Proposed scheme for the signaling pathway of TNF-α leading to stress fiber formation. The figure illustrates how ceramide formation can contribute to the signaling pathways whereby TNF-α induces the formation of stress fibers. The ceramide-mediated pathway depends upon the formation of Ras-GTP and the activations of PI 3-K and SK. In addition, TNF-α also induces the tyrosine phosphorylations of FAK and paxillin and stress fiber formation independently of the activation of Ras and PI 3-K.
Paper: Tumor Necrosis Factor-α Induces Stress Fiber Formation through Ceramide Production: Role of Sphingosine Kinase. Atef N. Hanna, et al. Mol Biol Cell. 2001 Nov;12(11):3618-3630. PMC60280, F8
Pathway figure: Proposed scheme for the signaling pathway of TNFA leading to stress fiber formation
